# ATP1A3
Organism: Homo sapiens
Identifier: P13637
Protein name: Sodium/potassium-transporting ATPase subunit alpha-3

Regulation collected from pathway and interaction resources:
AGRN (Agrin) acts on ATP1A3 [CellTalkDB, Fantom5, Ramilowski2015, STRING, connectomeDB2020, iTALK; PMID 16630822]
Signalling regulators without a cited paper, each acts on ATP1A3: ATM [SPIKE]
SP1 (Transcription factor Sp1) induces transcription of ATP1A3 [DoRothEA-A, ExTRI, PAZAR, RegNetwork, TFactS, TRED, TRRD, DoRothEA confidence A; PMID 15462673, 24219545]
SP3 (Transcription factor Sp3) induces transcription of ATP1A3 [ExTRI, PAZAR, TFactS; PMID 24219545, 15462673]
SP4 (Transcription factor Sp4) induces transcription of ATP1A3 [ExTRI, PAZAR; PMID 24219545, 15462673]
NFYB (Nuclear transcription factor Y subunit beta) regulates transcription of ATP1A3 [PAZAR; PMID 15462673]
Binding partners, no direction known: ATXN1 [HPRD, SPIKE; PMID 16713569]

Intercellular roles and location: cell surface, intracellular, plasma membrane, plasma membrane transmembrane, transmembrane, transporter
NetPath pathways: T Cell Receptor (TCR)